Cytochrome c-type protein torY (torY, b1873, UniProt P52005)

Organism: Escherichia coli K-12 MG1655
Location: Cell inner membrane; Single-pass type II membrane protein
General function: Involved in iron ion binding
Specific function: Part of the anaerobic respiratory chain of trimethylamine-N-oxide reductase torZ. Required for electron transfer to the torZ terminal enzyme

Metabolites
2-Demethylmenaquinol 8; 2-Demethylmenaquinone 8; Dimethyl sulfide; Dimethyl sulfoxide; Hydrogen ion; Menaquinol 8; Trimethylamine; Trimethylamine N-Oxide; Water

Gene Ontology
Component: cell part; cell wall; external encapsulating structure; Gram-negative-bacterium-type cell wall; integral to membrane; intrinsic to membrane; membrane part; peptidoglycan-based cell wall
Function: binding; cation binding; electron carrier activity; heme binding; ion binding; iron ion binding; metal ion binding; transition metal ion binding

References
PMID 9278503, PMID 8919859, PMID 11004177, PMID 16738553, PMID 9097040